A biochemical reaction

Equation:
4 Porphobilinogen + H2O <=> Hydroxymethylbilane + 4 Ammonia

Compounds:
H2O (C00001, H2O)
Ammonia (C00014, NH3)
Porphobilinogen (C00931, C10H14N2O4)
Hydroxymethylbilane (C01024, C40H46N4O17)

Substrate-product pairs:
Porphobilinogen / Hydroxymethylbilane (RC02317)

Pathways:
Porphyrin metabolism (map00860)
Metabolic pathways (map01100)
Biosynthesis of secondary metabolites (map01110)
Microbial metabolism in diverse environments (map01120)
Biosynthesis of cofactors (map01240)

Modules:
Heme biosynthesis, plants and bacteria, glutamate => heme (M00121)
Siroheme biosynthesis, glutamyl-tRNA => siroheme (M00846)
Heme biosynthesis, animals and fungi, glycine => heme (M00868)
Heme biosynthesis, bacteria, glutamyl-tRNA => coproporphyrin III => heme (M00926)

The reaction described above: porphobilinogen:(4-[2-carboxyethyl]-3-[carboxymethyl]pyrrol-2-yl)methyltransferase (hydrolysing)
KEGG reaction R00084
Also called: porphobilinogen ammonia-lyase (polymerizing)

Enzymes:
4.3.1.9 glucosaminate ammonia-lyase (EC 2.5.1.61)

Orthologs:
hydroxymethylbilane synthase (hemC, HMBS, K01749): human HMBS; budding yeast HEM3; Arabidopsis HEMC; E. coli hemC

Comment:
multi-step reaction

Cross-references:
RHEA: 13188
